Organism: Proteus mirabilis HI4320
Source: RegPrecise 3
Regulator type: Transcription factor
Regulation mode: repressor
Size: 8 genes in 5 operons
Method: comparative genomics reconstruction; positions are relative to the first gene's start codon

Regulated operons:
Operon glpF-glpK
  Site: CGCTCATTAACGATAA at -86 (score 4.7)
  glpF (PMI3211): glycerol uptake facilitator protein
  glpK (PMI3210): glycerol kinase
Operon glpD
  Site: TGAGCGAAAACGAACA at -52 (score 5)
  glpD (PMI2930): aerobic glycerol-3-phosphate dehydrogenase
Operon glpT
  Site: CGTTCGTTAAAGAAAA at -92 (score 4.5)
  glpT (PMI3591): glycerol-3-phosphate transporter
Operon glpQ
  Site: TGTACGAAAATGAAAA at -28 (score 4.1)
  glpQ (PMI3590): glycerophosphoryl diester phosphodiesterase
Operon glpA-glpB-glpC
  Site: TGCTCATTATCAAACA at -106 (score 4.9)
  glpA (PMI3592): anaerobic glycerol-3-phosphate dehydrogenase subunit A
  glpB (PMI3593): anaerobic glycerol-3-phosphate dehydrogenase subunit B
  glpC (PMI3594): anaerobic glycerol-3-phosphate dehydrogenase subunit C

Regulon: GlpR regulon
Biological process: Glycerol utilization
Effector: Glycerol 3-phosphate
Regulator family: DeoR
Regulator locus tag: PMI2929
Regulog: GlpR - Enterobacteriales
